# small nucleolar RNA SNORD61
KEGG ortholog K26311
Symbol: SNORD61, U61

Functional classification
* KEGG Orthology (KO) > Brite Hierarchies > Protein families: genetic information processing > Ribosome biogenesis
* KEGG Orthology (KO) > Brite Hierarchies > RNA family > Non-coding RNAs
* Ribosome biogenesis > Related small nucleolar RNAs > Box C/D snoRNAs > SnoRNAs act as guides for 2'-O-ribose methylation
* Non-coding RNAs > Small nucleolar RNA

Genes in model organisms
* Homo sapiens (human): SNORD61
* Mus musculus (house mouse): Snord61
* Arabidopsis thaliana (thale cress): AT2G08725
* Rattus norvegicus (rat): Snord61

References
* Kiss-Laszlo Z et al. Site-specific ribose methylation of preribosomal RNA: a novel function for small nucleolar RNAs. Cell 85:1077-88 (1996) PMID:8674114
